EC 2.1.1.181: 23S rRNA (adenine1618-N6)-methyltransferase (BRENDA)
Reaction: S-adenosyl-L-methionine + adenine1618 in 23S rRNA = S-adenosyl-L-homocysteine + N6-methyladenine1618 in 23S rRNA
Class: Transferases > Transferring one-carbon groups > Methyltransferases
Synonyms: m6A1618 methyltransferase, rlmF, rRNA large subunit methyltransferase F, ybiN, YbiN protein

Protein in Escherichia coli: rlmF (P75782) [Sergiev 2008]
Natural substrates and products in Escherichia coli: S-adenosyl-L-methionine + adenine1618 in 23S rRNA -> S-adenosyl-L-homocysteine + 6-methyladenine1618 in 23S rRNA [Sergiev 2008]
Substrates and products in Escherichia coli: S-adenosyl-L-methionine + adenine1618 in 23S rRNA -> S-adenosyl-L-homocysteine + 6-methyladenine1618 in 23S rRNA (the recombinant YbiN protein is able to methylate partially deproteinized 50 S ribosomal subunit, but neither the completely assembled 50 S subunit nor completely deproteinized 23 S rRNA) [Sergiev 2008]
Function in Escherichia coli: malfunction (knockout of the ybiN gene leads to loss of modification at adenine1618. The modification is restored if ybiN knock-out strain has been co-transformed with a plasmid expressing the ybiN gene. Both lack of the ybiN gene and it's overexpression leads to growth retardation and loss of cell fitness comparative to the parental strain) [Sergiev 2008]; physiological function (A1618 modification could be necessary for the exit tunnel interaction with some unknown regulatory peptides) [Sergiev 2008]
Subunits in Escherichia coli: x * 34000, SDS-PAGE [Sergiev 2008]
Molecular weight in Escherichia coli: 34000 Da (x * 34000, SDS-PAGE) [Sergiev 2008]
pH optimum in Escherichia coli: 7.6 (assay at) [Sergiev 2008]
Temperature optimum in Escherichia coli: 37 °C (assay at) [Sergiev 2008]
Cloning in Escherichia coli: recombinant YbiN carrying a N-terminal His6 tag is expressed in Escherichia coli and purified [Sergiev 2008]
Purification in Escherichia coli: recombinant YbiN carrying a N-terminal His6 tag is expressed in Escherichia coli and purified [Sergiev 2008]
Names used in Escherichia coli: m6A1618 methyltransferase [Sergiev 2008]; rlmF [Sergiev 2008]; rRNA large subunit methyltransferase F [Sergiev 2008]; ybiN [Sergiev 2008]; YbiN protein [Sergiev 2008]

References:
[Sergiev 2008] Sergiev, P.; Serebryakova, M.; Bogdanov, A.; Dontsova, O. The ybiN gene of Escherichia coli encodes adenine-N6 methyltransferase specific for Modification of A1618 of 23 S ribosomal RNA, a methylated residue located close to the ribosomal exit tunnel (2008), J. Mol. Biol., 375, 291-300.